MNXR202961: reaction in the MetaNetX namespace

Reaction: UDP (MNXM1102128) + (4Z,15Z)-bilirubin IXalpha C8,C12-beta-D-bisglucuronoside (MNXM730381) = UDP-alpha-D-glucuronate (MNXM1104890) + (4Z,15Z)-bilirubin IXalpha C8-beta-D-glucuronoside (MNXM1410625)
Mass and charge balanced.

The same reaction in each source database:
- Rhea 79071: (4Z,15Z)-bilirubin IXalpha C8-beta-D-glucuronoside + UDP-alpha-D-glucuronate = (4Z,15Z)-bilirubin IXalpha C8,C12-beta-D-bisglucuronoside + UDP
